hyaluronan synthase
Rhea reaction RHEA:12528

Enzyme classification: EC 2.4.1.212, hyaluronan synthase
Equation: N-acetyl-beta-D-glucosaminyl-(1->4)-[hyaluronan](n) + UDP-alpha-D-glucuronate = [hyaluronan](n+1) + UDP + H(+)
Left side:
- N-acetyl-beta-D-glucosaminyl-(1->4)-[hyaluronan](n): POLYMER:12585; formula C8H15NO6(C14H20NO11)n, charge (0)(-1)n; polymer of CHEBI:132154
- UDP-alpha-D-glucuronate [UDP-α-D-glucuronate(3−)]: CHEBI:58052; formula C15H19N2O18P2, charge -3; SMILES O=C([O-])[C@H]1O[C@H](OP(=O)([O-])OP(=O)([O-])OC[C@H]2O[C@@H](n3ccc(=O)[nH]c3=O)[C@H](O)[C@@H]2O)[C@H](O)[C@@H](O)[C@@H]1O
Right side:
- [hyaluronan](n+1): POLYMER:12587; formula H2O(C14H20NO11)n+1, charge (0)(-1)n+1; polymer of CHEBI:132153
- UDP [UDP(3−)]: CHEBI:58223; formula C9H11N2O12P2, charge -3; SMILES O=c1ccn([C@@H]2O[C@H](COP(=O)([O-])OP(=O)([O-])[O-])[C@@H](O)[C@H]2O)c(=O)[nH]1
- H(+) [hydron]: CHEBI:15378; formula H, charge 1; SMILES [H+]
Status: approved, chemically balanced.
Gene Ontology function: GO:0050501 hyaluronan synthase activity
Cross-references: MetaCyc 2.4.1.212-RXN

Enzymes curated in Swiss-Prot (22 proteins, 15 organisms):
- Homo sapiens (Human): HAS3, Hyaluronan synthase 3 (O00219; physiological direction left-to-right; experimental; PMID:23303191, PMID:25795779, PMID:26883802); HAS2, Hyaluronan synthase 2 (Q92819; physiological direction left-to-right; experimental; PMID:20507985, PMID:21228273, PMID:23303191, PMID:32993960, PMID:22887999, PMID:30394292); HAS1, Hyaluronan synthase 1 (Q92839; by similarity)
- Mus musculus (Mouse): Has3, Hyaluronan synthase 3 (O08650; physiological direction left-to-right; experimental; PMID:10455188, PMID:16014622); Has2, Hyaluronan synthase 2 (P70312; physiological direction left-to-right; experimental; PMID:10455188); Has1, Hyaluronan synthase 1 (Q61647; experimental; PMID:10455188)
- Xenopus laevis (African clawed frog): has3, Hyaluronan synthase 3 (O57426; physiological direction left-to-right; by similarity); has2, Hyaluronan synthase 2 (O57427; physiological direction left-to-right; by similarity); has1, Hyaluronan synthase 1 (P13563; experimental; PMID:9442026)
- Bos taurus (Bovine): HAS2, Hyaluronan synthase 2 (O97711; physiological direction left-to-right; by similarity)
- Gallus gallus (Chicken): HAS2, Hyaluronan synthase 2 (O57424; physiological direction left-to-right; by similarity); HAS3, Hyaluronan synthase 3 (O57425; physiological direction left-to-right; by similarity)
- Heterocephalus glaber (Naked mole rat): Has2, Hyaluronan synthase 2 (G5AY81; physiological direction left-to-right; by similarity)
- Pasteurella multocida: hyaD, Hyaluronan synthase (Q7BLV3)
- Rattus norvegicus (Rat): Has2, Hyaluronan synthase 2 (O35776; physiological direction left-to-right; by similarity)
- Streptococcus pyogenes: hasA, Hyaluronan synthase (P0C0H0)
- Streptococcus pyogenes serotype M1: hasA, Hyaluronan synthase (P0C0H1)
- Streptococcus pyogenes serotype M18 (strain MGAS8232): hasA, Hyaluronan synthase (Q8NKX1)
- Streptococcus pyogenes serotype M3 (strain ATCC BAA-595 / MGAS315): hasA, Hyaluronan synthase (P0DB60)
- Streptococcus pyogenes serotype M3 (strain SSI-1): hasA, Hyaluronan synthase (P0DB61)
- Streptococcus pyogenes serotype M6 (strain ATCC BAA-946 / MGAS10394): hasA, Hyaluronan synthase (Q5X9A9)
- Xenopus tropicalis (Western clawed frog) (Silurana tropicalis): has1, Hyaluronan synthase 1 (B1WB39; by similarity)

Literature: PMID:10473619, PMID:15248781, PMID:10455188, PMID:8366070, PMID:9442026, PMID:10988250
